# Pikromycin
KEGG compound C11999

## Properties
* Formula: C28H47NO8
* Exact mass: 525.3302
* Mol weight: 525.67
* Sequence: 0 Mtk  1 Mtd  2 Man  3 Mte  4 Mtk  5 Mtn  6 Mtn
* Type: PK
* Organism: Streptomyces venezuelae
* Gene: 0-2 pikA1 [UP:Q9ZGI5]; 3-4 pikA2 [UP:Q9ZGI4]; 5 pikA3 [UP:Q9ZGI3]; 6 pikA4 [UP:Q9ZGI2]

## Reactions
* Narbomycin + 2 Reduced ferredoxin + 2 H+ + Oxygen <=> Pikromycin + 2 Oxidized ferredoxin + H2O (R06464, EC 1.14.15.33)

## Pathways
* Biosynthesis of 12-, 14- and 16-membered macrolides (map00522)
* Type I polyketide structures (map01052)
* Metabolic pathways (map01100)
* Biosynthesis of secondary metabolites (map01110)

## Modules
* Pikromycin/methymycin biosynthesis, methylmalonyl-CoA + malonyl-CoA => narbonolide/10-deoxymethynolide => pikromycin/methymycin (M00776)

## Classification
* Lipids > PK  Polyketides > PK04 Macrolides and lactone polyketides
* Secondary metabolites in pathway maps [br08011.html] > Biosynthetic pathways and modules of secondary metabolites

## Cross-references
* CAS: 19721-56-3
* PubChem: 14160
* ChEBI: 29665
* LIPIDMAPS: LMPK04000038
* KNApSAcK: C00018659
* PDB-CCD: AQJ[PDBj]
* NIKKAJI: J13.351E
